A drug group

[Class]
* Cardiovascular agent
* DG01575  Calcium channel blocker
* DG01496  Calcium channel L type blocker
* DG01653  Antiarrhythmics
* DG01807  Phenylalkylamine derivative
* Metabolizing enzyme substrate
* DG01633  CYP3A/CYP3A4 substrate
* DG02913  CYP3A4 substrate
* Metabolizing enzyme inhibitor
* DG02852  CYP3A/CYP3A4 inhibitor
* DG01522  CYP3A4 inhibitor
* Transporter substrate
* DG01665  ABCB1 substrate
* Transporter inhibitor
* DG01622  ABCB1 inhibitor

The drug group described above: Verapamil
KEGG drug group DG00329

[Members]
* D02356  Verapamil (USAN/INN)
* D00619  Verapamil hydrochloride (JP19/USP)  <JP/US>

[Comment]
* ATC code: C08DA01
